Organism: Legionella pneumophila (strain Corby)

Sub-pathway: protoheme from protoporphyrin-IX
Step 1 of 1: Ferrochelatase, gene hemH (LPC_2918), UniProt A5IHG9, EC 4.98.1.1
  heme b + 2 H(+) = protoporphyrin IX + Fe(2+) [RHEA:22584]
  Location: Cytoplasm
  Function: Catalyzes the ferrous insertion into protoporphyrin IX.
  Evidence for the pathway: by sequence model

Pathway: protoheme biosynthesis (porphyrin-containing compound metabolism) in Legionella pneumophila (strain Corby).
